A compound

[Properties]
* Formula: C9H10O
* Exact mass: 134.0732
* Mol weight: 134.17

[Reactions]
* Coumaryl acetate + NADPH + H+ <=> this compound + NADP+ + Acetate (R10249, EC 1.1.1.318)
* this compound + S-Adenosyl-L-methionine <=> Estragole + S-Adenosyl-L-homocysteine (R10251, EC 2.1.1.146)

[Pathways]
* Phenylpropanoid biosynthesis (map00940)
* Biosynthesis of secondary metabolites (map01110)

[Classification]
* Phytochemical compounds > Phenylpropanoids > Monolignols > Others

The compound described above: Chavicol
KEGG compound C16930

[Cross-references]
* CAS: 501-92-8
* PubChem: 96023422
* ChEBI: 50158
* KNApSAcK: C00000621
* J-GLOBAL: J6.195F
